Curated chemical-gene interactions, Comparative Toxicogenomics Database
Organism: Homo sapiens

The compound results in decreased expression of protein:
- CRP, FAS, NPPB (PMID 14970111)
- BCL2L1, CFLAR (PMID 18851957)
- ABCB1 (PMID 33775688)
- HMOX1 (PMID 22461696)
- IL2RA (PMID 1709825)
- TNF (PMID 11508396)

The compound results in increased expression of protein:
- MAPK8, MAPK9, TNFRSF10A, TNFRSF10B (PMID 20804743)
- FAS (PMID 18851957)
- TNF (PMID 1593221)

The compound results in increased expression of mRNA:
- FAS, FOS, GADD45A, MCL1, TNFSF10 (PMID 18851957)

The compound results in decreased secretion of protein:
- CCL2, TNF (PMID 18617301)
- IL2RA (PMID 1709825)
- PRF1 (PMID 17880773)

The compound results in decreased expression of mRNA:
- BCL2L1 (PMID 18851957)
- IL2RA (PMID 1709825)
- TNF (PMID 7769305)

The compound binds to protein:
- MAP3K7, TGFBR1 (PMID 32777238)

The compound results in increased expression of protein modified form:
- MAPK8, MAPK9 (PMID 20804743)

The compound results in increased activity of protein:
- CASP3 (PMID 18851957)

The compound results in increased secretion of protein:
- CYCS (PMID 18851957)

The compound results in decreased activity of protein:
- CYP1A2 (PMID 11465391)

The compound affects the expression of:
- ITGB2 (PMID 1976392)

The compound results in increased cleavage of protein:
- PARP1 (PMID 18851957)

Interactions in context:
- [the compound co-treated with Doxorubicin] results in decreased expression of ABCB1 protein (PMID 33775688)
- [the compound co-treated with Doxorubicin] results in decreased expression of ABCC1 protein (PMID 33775688)
- the compound promotes the reaction [Carbon Tetrachloride results in increased expression of ACTA2 mRNA] (PMID 18207697)
- [the compound co-treated with TNFSF10 protein] results in decreased expression of BCL2L1 protein (PMID 20804743)
- the compound promotes the reaction [TNFSF10 protein results in increased cleavage of BID protein] (PMID 20804743)
- [the compound co-treated with TNFSF10 protein] results in decreased expression of BIRC2 protein (PMID 20804743)
- [the compound co-treated with TNFSF10 protein] results in decreased expression of BIRC3 protein (PMID 20804743)
- [the compound co-treated with Doxorubicin] results in increased cleavage of CASP3 protein (PMID 33775688)
- the compound promotes the reaction [TNFSF10 protein results in increased activity of CASP8 protein] (PMID 20804743)
- [the compound co-treated with TNFSF10 protein] results in increased activity of CASP9 protein (PMID 20804743)
- the compound inhibits the reaction [Mechlorethamine results in increased activity of [CCNA2 protein binds to CDK2 protein]] (PMID 8463339)
- the compound inhibits the reaction [Mechlorethamine results in decreased activity of [CCNB1 protein binds to CDK1 protein]] (PMID 8463339)
- [the compound co-treated with TNFSF10 protein] results in decreased expression of CFLAR protein (PMID 20804743)
- the compound promotes the reaction [Carbon Tetrachloride results in increased expression of COL1A1 mRNA] (PMID 18207697)
- the compound promotes the reaction [TNFSF10 protein results in increased secretion of CYCS protein] (PMID 20804743)
- N-(4-aminobutyl)-5-chloro-2-naphthalenesulfonamide inhibits the reaction [the compound results in decreased expression of IL2RA protein] (PMID 1709825)
- the compound inhibits the reaction [N-Formylmethionine Leucyl-Phenylalanine results in increased phosphorylation of and results in increased activity of MAPK1 protein] (PMID 19697996)
- the compound inhibits the reaction [N-Formylmethionine Leucyl-Phenylalanine results in increased phosphorylation of and results in increased activity of MAPK3 protein] (PMID 19697996)
- [the compound co-treated with Doxorubicin] results in increased cleavage of PARP1 protein (PMID 33775688)
- the compound promotes the reaction [TNFSF10 protein results in increased cleavage of PARP1 protein] (PMID 20804743)
- [the compound results in increased abundance of Cyclic AMP] results in increased abundance of [RAP1B protein binds to Guanosine Triphosphate] (PMID 21693435)
- [the compound co-treated with Doxorubicin] results in decreased phosphorylation of RELA protein (PMID 33775688)
- the compound inhibits the reaction [Lipopolysaccharides results in increased expression of TNF protein] (PMID 7769305)
- [the compound co-treated with TNFSF10 protein] results in decreased expression of XIAP protein (PMID 20804743)

Effects on cell and tissue processes:
- the compound promotes the reaction [TNFSF10 protein results in increased apoptotic DNA fragmentation], in Skin, Cell Line, Tumor (PMID 20804743)
- the compound results in increased apoptotic DNA fragmentation, in Skin, T-Lymphocytes, Cell Line, Tumor (PMID 18851957)
- [Doxorubicin co-treated with the compound] results in increased apoptotic process, in Breast, Cell Line, Tumor (PMID 33775688)
- [Doxorubicin co-treated with the compound] results in increased apoptotic process, in MCF-7 Cells (PMID 33775688)
- the compound inhibits the reaction [Reactive Oxygen Species results in decreased apoptotic process], in Skin, T-Lymphocytes, Cell Line, Tumor (PMID 18851957)
- the compound promotes the reaction [FASLG protein results in increased apoptotic process], in Skin, T-Lymphocytes, Cell Line, Tumor (PMID 18851957)
- the compound promotes the reaction [TNFSF10 protein results in increased apoptotic process], in Skin, Cell Line, Tumor (PMID 20804743)
- the compound results in increased apoptotic process, in Skin, T-Lymphocytes, Cell Line, Tumor (PMID 18851957)
- the compound results in increased apoptotic process, in Breast, Cell Line, Tumor (PMID 33775688)
- TNFRSF10A protein affects the reaction [the compound promotes the reaction [TNFSF10 protein results in increased apoptotic process]], in Skin, Cell Line, Tumor (PMID 20804743)
- TNFRSF10B protein affects the reaction [the compound promotes the reaction [TNFSF10 protein results in increased apoptotic process]], in Skin, Cell Line, Tumor (PMID 20804743)
- the compound affects cell cycle, in Cell Line, Tumor (PMID 7598686)
- the compound inhibits the reaction [Aphidicolin results in decreased cell cycle], in Cell Line, Tumor (PMID 8463339)
- the compound inhibits the reaction [Mechlorethamine results in decreased cell cycle], in Cell Line, Tumor (PMID 8463339)
- the compound results in increased cell cycle, in HeLa Cells (PMID 9188632)
- the compound results in increased cell differentiation, in Cell Line, Tumor (PMID 7598686)
- the compound results in decreased cell population proliferation, in Cell Line, Tumor (PMID 7598686)
- the compound results in decreased cell population proliferation, in Lymphocytes, Cells, Cultured (PMID 1709825)
- the compound results in decreased cellular metabolic process, in Breast, Cell Line, Tumor (PMID 33775688)
- RELA protein inhibits the reaction [the compound results in decreased cellular metabolic process], in Breast, Cell Line, Tumor (PMID 33775688)
- the compound inhibits the reaction [N-Formylmethionine Leucyl-Phenylalanine results in increased cellular respiration], in Neutrophils (PMID 19697996)
- the compound results in increased leukocyte chemotaxis, in Neutrophils, Cells, Cultured (PMID 1976392)
- the compound results in decreased leukocyte degranulation, in T-Lymphocytes, Cells, Cultured (PMID 17880773)
- the compound results in increased leukocyte degranulation, in Granulocytes, Cells, Cultured (PMID 1976392)
- the compound results in decreased lymphocyte activation, in T-Lymphocytes, Cells, Cultured (PMID 17880773)
- the compound results in increased MAPK cascade, in Skin, Cell Line, Tumor (PMID 20804743)
- the compound results in decreased membrane lipid catabolic process, in Plasma (PMID 15932791)
- the compound inhibits the reaction [N-Formylmethionine Leucyl-Phenylalanine results in increased neutrophil activation], in Neutrophils (PMID 19697996)
- the compound affects reactive oxygen species metabolic process, in MCF-7 Cells (PMID 33775688)
- [the compound affects reactive oxygen species metabolic process] which results in increased abundance of Reactive Oxygen Species, in MCF-7 Cells (PMID 33775688)
- [the compound co-treated with Doxorubicin] affects reactive oxygen species metabolic process, in MCF-7 Cells (PMID 33775688)
- [[the compound co-treated with Doxorubicin] affects reactive oxygen species metabolic process] which results in increased abundance of Reactive Oxygen Species, in MCF-7 Cells (PMID 33775688)
- the compound results in increased regulation of blood pressure, in Blood Vessels (PMID 14970111)
- the compound affects regulation of mitochondrial membrane potential, in Skin, T-Lymphocytes, Cell Line, Tumor (PMID 18851957)
- the compound results in decreased response to oxidative stress, in Blood (PMID 18787510)
- the compound results in increased vasodilation, in Forearm, Muscle, Skeletal, Blood Vessels (PMID 7528848)
- [the compound co-treated with Doxorubicin] results in decreased wound healing, spreading of cells, in Breast, Cell Line, Tumor (PMID 33775688)
- [the compound co-treated with Doxorubicin] results in decreased wound healing, spreading of cells, in MCF-7 Cells (PMID 33775688)
- the compound results in decreased wound healing, spreading of cells, in Breast, Cell Line, Tumor (PMID 33775688)
- the compound results in decreased wound healing, spreading of cells, in MCF-7 Cells (PMID 33775688)

Compound: Pentoxifylline (MeSH D010431)
